Pathway figure: Schematic diagram of PKB activation
Paper: Insights into the PI3-K-PKB-mTOR signalling pathway from small molecules. Richard M. Gunn, et al. J Chem Biol. 2008 Nov;1(1-4):49-62. PMC2698322, F2
Text mining of the figure suggests these Homo sapiens genes: PDK1, AKT1, MAPKAP1, CHM, RICTOR, MLST8, MTOR

Caption: Schematic diagram of PKB activation. Inactive PKB (shown in red) and PDK1 are recruited to the membrane via their PH domains. The kinase domain of PKB is phosphorylated at Thr308 by PDK1 and the HM at Ser473 by mTORC2 to give fully activated PKB (shown in green), which can remain at the membrane or migrate to the cytosol
